MNXR175048: xenobiotic-transporting ATPase

Reaction: H(+) [side 1] + ADP [side 1] + colistin B [side 2] + phosphate [side 1] = ATP [side 1] + colistin B [side 1] + H2O [side 1]
Mass and charge balanced. Transport between compartments.
Compounds:
- H(+) (MNXM1; mnx:PROTON), H, charge 1, SMILES [H+]
- ADP (MNXM40333; chebi:456216), C10H12N5O10P2, charge -3, SMILES NC1=NC=NC2=C1N=CN2[C@@H]1O[C@H](COP(=O)([O-])OP(=O)([O-])[O-])[C@@H](O)[C@H]1O
- colistin B (MNXM730008; chebi:59673), C52H98N16O13, charge 0, SMILES CC(C)CCCCC(=O)N[C@@H](CCN)C(=O)N[C@H](C(=O)N[C@@H](CCN)C(=O)N[C@H]1CCNC(=O)[C@H]([C@@H](C)O)NC(=O)[C@H](CCN)NC(=O)[C@H](CCN)NC(=O)[C@H](CC(C)C)NC(=O)[C@@H](CC(C)C)NC(=O)[C@H](CCN)NC1=O)[C@@H](C)O
- phosphate (MNXM9; chebi:43474), HO4P, charge -2, SMILES [H]OP(=O)([O-])[O-]
- ATP (MNXM3; chebi:30616), C10H12N5O13P3, charge -4, SMILES NC1=NC=NC2=C1N=CN2[C@@H]1O[C@H](COP(=O)([O-])OP(=O)([O-])OP(=O)([O-])[O-])[C@@H](O)[C@H]1O
- H2O (WATER; mnx:WATER), H2O, charge 0, SMILES [H]O[H]
EC numbers: 3.6.3.44 (Transferred entry: 7.6.2.2)

The same reaction in each source database:
- ModelSEED rxn18745 (xenobiotic-transporting ATPase; 3.6.3.44-RXN.ce.metaexp.CPD-13158_CPD-13158; ATP phosphohydrolase (steroid-exporting); ATP phosphohydrolase (xenobiotic-exporting); MDR protein; P-glycoprotein; PDR protein; multidrug-resistance protein; pleiotropic-drug-resistance protein; steroid-transporting ATPase): H2O [inside] + ATP [inside] + colistin B [inside] = ADP [inside] + Phosphate [inside] + H+ [inside] + colistin B [outside]
